Selenocysteinyl-tRNA(Sec) biosynthesis in Neisseria gonorrhoeae (strain ATCC 700825 / FA 1090)

Class: Aminoacyl-tRNA biosynthesis

Sub-pathway: L-seryl-tRNA(Sec) from L-serine and tRNA(Sec)
Step 1 of 1: Serine--tRNA ligase, gene serS (NGO_1335), UniProt Q5F752, EC 6.1.1.11
  tRNA(Ser) + L-serine + ATP = L-seryl-tRNA(Ser) + AMP + diphosphate + H(+) [RHEA:12292]
  tRNA(Sec) + L-serine + ATP = L-seryl-tRNA(Sec) + AMP + diphosphate + H(+) [RHEA:42580]
  Location: Cytoplasm
  Evidence for the pathway: by sequence model
